MNXR192154: 3-indoleacetaldoxime hydro-lyase

Reaction: (E)-(indol-3-yl)acetaldehyde oxime (MNXM1364301) = (indol-3-yl)acetonitrile (MNXM1746) + H2O (WATER)
Mass and charge balanced.
Compounds:
- (E)-(indol-3-yl)acetaldehyde oxime (MNXM1364301; chebi:17545), C10H10N2O, charge 0, SMILES O/N=C/CC1=CNC2=C1C=CC=C2
- (indol-3-yl)acetonitrile (MNXM1746; chebi:17566), C10H8N2, charge 0, SMILES N#CCC1=CNC2=C1C=CC=C2
- H2O (WATER; mnx:WATER), H2O, charge 0, SMILES [H]O[H]
EC numbers: 4.3.1; 4.8.1.3 (indoleacetaldoxime dehydratase); 4.99.1.6 (Transferred entry: 4.8.1.3)

The same reaction in each source database:
- KEGG R04093 (3-indoleacetaldoxime hydro-lyase): Indole-3-acetaldehyde oxime <=> 3-Indoleacetonitrile + H2O
- MetaCyc RXN-19838: (E)-(indol-3-yl)acetaldehyde oxime => (indol-3-yl)acetonitrile + H2O
- Rhea 23156: (E)-(indol-3-yl)acetaldehyde oxime = (indol-3-yl)acetonitrile + H2O
- SABIO-RK 3820: 3-Indoleacetaldoxime = H2O + 3-Indoleacetonitrile
- ModelSEED rxn02864 (3-Indoleacetaldoxime hydro-lyase; R04093; RXN-1403): 3-Indoleacetaldoxime = H2O + 3-Indoleacetonitrile
- ModelSEED rxn30787 (RXN-1403; 3-Indoleacetaldoxime hydro-lyase; reac_657): 3-Indoleacetaldoxime = H2O + 3-Indoleacetonitrile
- ModelSEED rxn32604 (3-Indoleacetaldoxime hydro-lyase; RXN-1403; rxn1081_p): 3-Indoleacetaldoxime = H2O + 3-Indoleacetonitrile
- ModelSEED rxn32608 (3-Indoleacetaldoxime hydro-lyase; RXN-1403; rxn1081_g): 3-Indoleacetaldoxime = H2O + 3-Indoleacetonitrile
